trichostatin A (part 11 of 20)
Homo sapiens, Comparative Toxicogenomics Database, MeSH C012589

- [NOG protein co-treated with trichostatin A co-treated with dorsomorphin co-treated with 4-(5-benzo(1,3)dioxol-5-yl-4-pyridin-2-yl-1H-imidazol-2-yl)benzamide] results in increased expression of LHX8 mRNA (PMID 27188386)
- [NOG protein co-treated with trichostatin A co-treated with dorsomorphin co-treated with 4-(5-benzo(1,3)dioxol-5-yl-4-pyridin-2-yl-1H-imidazol-2-yl)benzamide] results in increased expression of LIFR mRNA (PMID 27188386)
- [NOG protein co-treated with trichostatin A co-treated with dorsomorphin co-treated with 4-(5-benzo(1,3)dioxol-5-yl-4-pyridin-2-yl-1H-imidazol-2-yl)benzamide] results in decreased expression of LIM2 mRNA (PMID 27188386)
- [NOG protein co-treated with trichostatin A co-treated with dorsomorphin co-treated with 4-(5-benzo(1,3)dioxol-5-yl-4-pyridin-2-yl-1H-imidazol-2-yl)benzamide] results in increased expression of LIMA1 mRNA (PMID 27188386)
- [NOG protein co-treated with trichostatin A co-treated with dorsomorphin co-treated with 4-(5-benzo(1,3)dioxol-5-yl-4-pyridin-2-yl-1H-imidazol-2-yl)benzamide] results in decreased expression of LINC00467 mRNA (PMID 27188386)
- [NOG protein co-treated with trichostatin A co-treated with dorsomorphin co-treated with 4-(5-benzo(1,3)dioxol-5-yl-4-pyridin-2-yl-1H-imidazol-2-yl)benzamide] results in decreased expression of LINC00515 mRNA (PMID 27188386)
- [NOG protein co-treated with trichostatin A co-treated with dorsomorphin co-treated with 4-(5-benzo(1,3)dioxol-5-yl-4-pyridin-2-yl-1H-imidazol-2-yl)benzamide] results in decreased expression of LINC00623 mRNA (PMID 27188386)
- [NOG protein co-treated with trichostatin A co-treated with dorsomorphin co-treated with 4-(5-benzo(1,3)dioxol-5-yl-4-pyridin-2-yl-1H-imidazol-2-yl)benzamide] results in increased expression of LINC00673 mRNA (PMID 27188386)
- [NOG protein co-treated with trichostatin A co-treated with dorsomorphin co-treated with 4-(5-benzo(1,3)dioxol-5-yl-4-pyridin-2-yl-1H-imidazol-2-yl)benzamide] results in decreased expression of LINC00847 mRNA (PMID 27188386)
- [NOG protein co-treated with trichostatin A co-treated with dorsomorphin co-treated with 4-(5-benzo(1,3)dioxol-5-yl-4-pyridin-2-yl-1H-imidazol-2-yl)benzamide] results in increased expression of LINC01003 mRNA (PMID 27188386)
- [NOG protein co-treated with trichostatin A co-treated with dorsomorphin co-treated with 4-(5-benzo(1,3)dioxol-5-yl-4-pyridin-2-yl-1H-imidazol-2-yl)benzamide] results in increased expression of LINC01128 mRNA (PMID 27188386)
- [NOG protein co-treated with trichostatin A co-treated with dorsomorphin co-treated with 4-(5-benzo(1,3)dioxol-5-yl-4-pyridin-2-yl-1H-imidazol-2-yl)benzamide] results in decreased expression of LINC02210 mRNA (PMID 27188386)
- trichostatin A inhibits the reaction [Nickel affects the expression of LIPA mRNA] (PMID 14575637)
- [NOG protein co-treated with trichostatin A co-treated with dorsomorphin co-treated with 4-(5-benzo(1,3)dioxol-5-yl-4-pyridin-2-yl-1H-imidazol-2-yl)benzamide] results in increased expression of LITAF mRNA (PMID 27188386)
- [NOG protein co-treated with trichostatin A co-treated with dorsomorphin co-treated with 4-(5-benzo(1,3)dioxol-5-yl-4-pyridin-2-yl-1H-imidazol-2-yl)benzamide] results in decreased expression of LIX1 mRNA (PMID 27188386)
- [NOG protein co-treated with trichostatin A co-treated with dorsomorphin co-treated with 4-(5-benzo(1,3)dioxol-5-yl-4-pyridin-2-yl-1H-imidazol-2-yl)benzamide] results in decreased expression of LLGL1 mRNA (PMID 27188386)
- [NOG protein co-treated with trichostatin A co-treated with dorsomorphin co-treated with 4-(5-benzo(1,3)dioxol-5-yl-4-pyridin-2-yl-1H-imidazol-2-yl)benzamide] results in decreased expression of LLGL2 mRNA (PMID 27188386)
- [NOG protein co-treated with trichostatin A co-treated with dorsomorphin co-treated with 4-(5-benzo(1,3)dioxol-5-yl-4-pyridin-2-yl-1H-imidazol-2-yl)benzamide] results in decreased expression of LMAN1 mRNA (PMID 27188386)
- [NOG protein co-treated with trichostatin A co-treated with dorsomorphin co-treated with 4-(5-benzo(1,3)dioxol-5-yl-4-pyridin-2-yl-1H-imidazol-2-yl)benzamide] results in decreased expression of LMO3 mRNA (PMID 27188386)
- [NOG protein co-treated with trichostatin A co-treated with dorsomorphin co-treated with 4-(5-benzo(1,3)dioxol-5-yl-4-pyridin-2-yl-1H-imidazol-2-yl)benzamide] results in increased expression of LMO4 mRNA (PMID 27188386)
- [NOG protein co-treated with trichostatin A co-treated with dorsomorphin co-treated with 4-(5-benzo(1,3)dioxol-5-yl-4-pyridin-2-yl-1H-imidazol-2-yl)benzamide] results in increased expression of LNPEP mRNA (PMID 27188386)
- [NOG protein co-treated with trichostatin A co-treated with dorsomorphin co-treated with 4-(5-benzo(1,3)dioxol-5-yl-4-pyridin-2-yl-1H-imidazol-2-yl)benzamide] results in increased expression of LNX1 mRNA (PMID 27188386)
- trichostatin A promotes the reaction [Decitabine results in increased expression of LOXL2 mRNA] (PMID 19330836)
- [NOG protein co-treated with trichostatin A co-treated with dorsomorphin co-treated with 4-(5-benzo(1,3)dioxol-5-yl-4-pyridin-2-yl-1H-imidazol-2-yl)benzamide] results in decreased expression of LPAR1 mRNA (PMID 27188386)
- [NOG protein co-treated with trichostatin A co-treated with dorsomorphin co-treated with 4-(5-benzo(1,3)dioxol-5-yl-4-pyridin-2-yl-1H-imidazol-2-yl)benzamide] results in increased expression of LPAR3 mRNA (PMID 27188386)
- [NOG protein co-treated with trichostatin A co-treated with dorsomorphin co-treated with 4-(5-benzo(1,3)dioxol-5-yl-4-pyridin-2-yl-1H-imidazol-2-yl)benzamide] results in decreased expression of LPAR4 mRNA (PMID 27188386)
- [NOG protein co-treated with trichostatin A co-treated with dorsomorphin co-treated with 4-(5-benzo(1,3)dioxol-5-yl-4-pyridin-2-yl-1H-imidazol-2-yl)benzamide] results in increased expression of LPAR6 mRNA (PMID 27188386)
- [NOG protein co-treated with trichostatin A co-treated with dorsomorphin co-treated with 4-(5-benzo(1,3)dioxol-5-yl-4-pyridin-2-yl-1H-imidazol-2-yl)benzamide] results in increased expression of LPCAT1 mRNA (PMID 27188386)
- [NOG protein co-treated with trichostatin A co-treated with dorsomorphin co-treated with 4-(5-benzo(1,3)dioxol-5-yl-4-pyridin-2-yl-1H-imidazol-2-yl)benzamide] results in increased expression of LPP mRNA (PMID 27188386)
- [NOG protein co-treated with trichostatin A co-treated with dorsomorphin co-treated with 4-(5-benzo(1,3)dioxol-5-yl-4-pyridin-2-yl-1H-imidazol-2-yl)benzamide] results in decreased expression of LRATD2 mRNA (PMID 27188386)
- [NOG protein co-treated with trichostatin A co-treated with dorsomorphin co-treated with 4-(5-benzo(1,3)dioxol-5-yl-4-pyridin-2-yl-1H-imidazol-2-yl)benzamide] results in increased expression of LRCH1 mRNA (PMID 27188386)
- [NOG protein co-treated with trichostatin A co-treated with dorsomorphin co-treated with 4-(5-benzo(1,3)dioxol-5-yl-4-pyridin-2-yl-1H-imidazol-2-yl)benzamide] results in decreased expression of LRIG1 mRNA (PMID 27188386)
- [NOG protein co-treated with trichostatin A co-treated with dorsomorphin co-treated with 4-(5-benzo(1,3)dioxol-5-yl-4-pyridin-2-yl-1H-imidazol-2-yl)benzamide] results in decreased expression of LRIG3 mRNA (PMID 27188386)
- [NOG protein co-treated with trichostatin A co-treated with dorsomorphin co-treated with 4-(5-benzo(1,3)dioxol-5-yl-4-pyridin-2-yl-1H-imidazol-2-yl)benzamide] results in increased expression of LRP10 mRNA (PMID 27188386)
- [NOG protein co-treated with trichostatin A co-treated with dorsomorphin co-treated with 4-(5-benzo(1,3)dioxol-5-yl-4-pyridin-2-yl-1H-imidazol-2-yl)benzamide] results in decreased expression of LRP12 mRNA (PMID 27188386)
- [NOG protein co-treated with trichostatin A co-treated with dorsomorphin co-treated with 4-(5-benzo(1,3)dioxol-5-yl-4-pyridin-2-yl-1H-imidazol-2-yl)benzamide] results in decreased expression of LRP2 mRNA (PMID 27188386)
- [NOG protein co-treated with trichostatin A co-treated with dorsomorphin co-treated with 4-(5-benzo(1,3)dioxol-5-yl-4-pyridin-2-yl-1H-imidazol-2-yl)benzamide] results in increased expression of LRP4 mRNA (PMID 27188386)
- [NOG protein co-treated with trichostatin A co-treated with dorsomorphin co-treated with 4-(5-benzo(1,3)dioxol-5-yl-4-pyridin-2-yl-1H-imidazol-2-yl)benzamide] results in decreased expression of LRP6 mRNA (PMID 27188386)
- [NOG protein co-treated with trichostatin A co-treated with dorsomorphin co-treated with 4-(5-benzo(1,3)dioxol-5-yl-4-pyridin-2-yl-1H-imidazol-2-yl)benzamide] results in increased expression of LRRC17 mRNA (PMID 27188386)
- [NOG protein co-treated with trichostatin A co-treated with dorsomorphin co-treated with 4-(5-benzo(1,3)dioxol-5-yl-4-pyridin-2-yl-1H-imidazol-2-yl)benzamide] results in decreased expression of LRRC34 mRNA (PMID 27188386)
- [[Decitabine co-treated with trichostatin A] affects the methylation of LRRC3B promoter] which affects the expression of LRRC3B mRNA (PMID 18757430, 18757430)
- [NOG protein co-treated with trichostatin A co-treated with dorsomorphin co-treated with 4-(5-benzo(1,3)dioxol-5-yl-4-pyridin-2-yl-1H-imidazol-2-yl)benzamide] results in decreased expression of LRRC3B mRNA (PMID 27188386)
- [NOG protein co-treated with trichostatin A co-treated with dorsomorphin co-treated with 4-(5-benzo(1,3)dioxol-5-yl-4-pyridin-2-yl-1H-imidazol-2-yl)benzamide] results in decreased expression of LRRC4 mRNA (PMID 27188386)
- [NOG protein co-treated with trichostatin A co-treated with dorsomorphin co-treated with 4-(5-benzo(1,3)dioxol-5-yl-4-pyridin-2-yl-1H-imidazol-2-yl)benzamide] results in decreased expression of LRRC49 mRNA (PMID 27188386)
- [NOG protein co-treated with trichostatin A co-treated with dorsomorphin co-treated with 4-(5-benzo(1,3)dioxol-5-yl-4-pyridin-2-yl-1H-imidazol-2-yl)benzamide] results in increased expression of LRRC4C mRNA (PMID 27188386)
- [NOG protein co-treated with trichostatin A co-treated with dorsomorphin co-treated with 4-(5-benzo(1,3)dioxol-5-yl-4-pyridin-2-yl-1H-imidazol-2-yl)benzamide] results in decreased expression of LRRC8B mRNA (PMID 27188386)
- [NOG protein co-treated with trichostatin A co-treated with dorsomorphin co-treated with 4-(5-benzo(1,3)dioxol-5-yl-4-pyridin-2-yl-1H-imidazol-2-yl)benzamide] results in decreased expression of LRRC8C mRNA (PMID 27188386)
- [NOG protein co-treated with trichostatin A co-treated with dorsomorphin co-treated with 4-(5-benzo(1,3)dioxol-5-yl-4-pyridin-2-yl-1H-imidazol-2-yl)benzamide] results in decreased expression of LRRN1 mRNA (PMID 27188386)
- [NOG protein co-treated with trichostatin A co-treated with dorsomorphin co-treated with 4-(5-benzo(1,3)dioxol-5-yl-4-pyridin-2-yl-1H-imidazol-2-yl)benzamide] results in increased expression of LRRN3 mRNA (PMID 27188386)
- [NOG protein co-treated with trichostatin A co-treated with dorsomorphin co-treated with 4-(5-benzo(1,3)dioxol-5-yl-4-pyridin-2-yl-1H-imidazol-2-yl)benzamide] results in decreased expression of LRRTM4 mRNA (PMID 27188386)
- [NOG protein co-treated with trichostatin A co-treated with dorsomorphin co-treated with 4-(5-benzo(1,3)dioxol-5-yl-4-pyridin-2-yl-1H-imidazol-2-yl)benzamide] results in decreased expression of LSM14B mRNA (PMID 27188386)
- [NOG protein co-treated with trichostatin A co-treated with dorsomorphin co-treated with 4-(5-benzo(1,3)dioxol-5-yl-4-pyridin-2-yl-1H-imidazol-2-yl)benzamide] results in decreased expression of LSM8 mRNA (PMID 27188386)
- [NOG protein co-treated with trichostatin A co-treated with dorsomorphin co-treated with 4-(5-benzo(1,3)dioxol-5-yl-4-pyridin-2-yl-1H-imidazol-2-yl)benzamide] results in decreased expression of LSR mRNA (PMID 27188386)
- [NOG protein co-treated with trichostatin A co-treated with dorsomorphin co-treated with 4-(5-benzo(1,3)dioxol-5-yl-4-pyridin-2-yl-1H-imidazol-2-yl)benzamide] results in increased expression of LTB mRNA (PMID 27188386)
- [NOG protein co-treated with trichostatin A co-treated with dorsomorphin co-treated with 4-(5-benzo(1,3)dioxol-5-yl-4-pyridin-2-yl-1H-imidazol-2-yl)benzamide] results in increased expression of LTBP1 mRNA (PMID 27188386)
- [NOG protein co-treated with trichostatin A co-treated with dorsomorphin co-treated with 4-(5-benzo(1,3)dioxol-5-yl-4-pyridin-2-yl-1H-imidazol-2-yl)benzamide] results in decreased expression of LTN1 mRNA (PMID 27188386)
- [NOG protein co-treated with trichostatin A co-treated with dorsomorphin co-treated with 4-(5-benzo(1,3)dioxol-5-yl-4-pyridin-2-yl-1H-imidazol-2-yl)benzamide] results in decreased expression of LUZP1 mRNA (PMID 27188386)
- trichostatin A inhibits the reaction [Nickel affects the expression of LY6A mRNA] (PMID 14575637)
- [NOG protein co-treated with trichostatin A co-treated with dorsomorphin co-treated with 4-(5-benzo(1,3)dioxol-5-yl-4-pyridin-2-yl-1H-imidazol-2-yl)benzamide] results in increased expression of LYN mRNA (PMID 27188386)
- [NOG protein co-treated with trichostatin A co-treated with dorsomorphin co-treated with 4-(5-benzo(1,3)dioxol-5-yl-4-pyridin-2-yl-1H-imidazol-2-yl)benzamide] results in increased expression of LYPD1 mRNA (PMID 27188386)
- [NOG protein co-treated with trichostatin A co-treated with dorsomorphin co-treated with 4-(5-benzo(1,3)dioxol-5-yl-4-pyridin-2-yl-1H-imidazol-2-yl)benzamide] results in decreased expression of LYRM2 mRNA (PMID 27188386)
- [NOG protein co-treated with trichostatin A co-treated with dorsomorphin co-treated with 4-(5-benzo(1,3)dioxol-5-yl-4-pyridin-2-yl-1H-imidazol-2-yl)benzamide] results in increased expression of LYST mRNA (PMID 27188386)
- [NOG protein co-treated with trichostatin A co-treated with dorsomorphin co-treated with 4-(5-benzo(1,3)dioxol-5-yl-4-pyridin-2-yl-1H-imidazol-2-yl)benzamide] results in increased expression of LZTS1 mRNA (PMID 27188386)
- [NOG protein co-treated with trichostatin A co-treated with dorsomorphin co-treated with 4-(5-benzo(1,3)dioxol-5-yl-4-pyridin-2-yl-1H-imidazol-2-yl)benzamide] results in decreased expression of MAB21L2 mRNA (PMID 27188386)
- [NOG protein co-treated with trichostatin A co-treated with dorsomorphin co-treated with 4-(5-benzo(1,3)dioxol-5-yl-4-pyridin-2-yl-1H-imidazol-2-yl)benzamide] results in increased expression of MACC1 mRNA (PMID 27188386)
- [NOG protein co-treated with trichostatin A co-treated with dorsomorphin co-treated with 4-(5-benzo(1,3)dioxol-5-yl-4-pyridin-2-yl-1H-imidazol-2-yl)benzamide] results in decreased expression of MACF1 mRNA (PMID 27188386)
- [NOG protein co-treated with trichostatin A co-treated with dorsomorphin co-treated with 4-(5-benzo(1,3)dioxol-5-yl-4-pyridin-2-yl-1H-imidazol-2-yl)benzamide] results in increased expression of MACIR mRNA (PMID 27188386)
- [NOG protein co-treated with trichostatin A co-treated with dorsomorphin co-treated with 4-(5-benzo(1,3)dioxol-5-yl-4-pyridin-2-yl-1H-imidazol-2-yl)benzamide] results in decreased expression of MACROD2 mRNA (PMID 27188386)
- [NOG protein co-treated with trichostatin A co-treated with dorsomorphin co-treated with 4-(5-benzo(1,3)dioxol-5-yl-4-pyridin-2-yl-1H-imidazol-2-yl)benzamide] results in decreased expression of MACROH2A1 mRNA (PMID 27188386)
- [NOG protein co-treated with trichostatin A co-treated with dorsomorphin co-treated with 4-(5-benzo(1,3)dioxol-5-yl-4-pyridin-2-yl-1H-imidazol-2-yl)benzamide] results in increased expression of MAFB mRNA (PMID 27188386)
- trichostatin A inhibits the reaction [Nickel affects the expression of MAFB mRNA] (PMID 14575637)
- [NOG protein co-treated with trichostatin A co-treated with dorsomorphin co-treated with 4-(5-benzo(1,3)dioxol-5-yl-4-pyridin-2-yl-1H-imidazol-2-yl)benzamide] results in increased expression of MAFF mRNA (PMID 27188386)
- [NOG protein co-treated with trichostatin A co-treated with dorsomorphin co-treated with 4-(5-benzo(1,3)dioxol-5-yl-4-pyridin-2-yl-1H-imidazol-2-yl)benzamide] results in decreased expression of MAGEL2 mRNA (PMID 27188386)
- [NOG protein co-treated with trichostatin A co-treated with dorsomorphin co-treated with 4-(5-benzo(1,3)dioxol-5-yl-4-pyridin-2-yl-1H-imidazol-2-yl)benzamide] results in decreased expression of MAK mRNA (PMID 27188386)
- [NOG protein co-treated with trichostatin A co-treated with dorsomorphin co-treated with 4-(5-benzo(1,3)dioxol-5-yl-4-pyridin-2-yl-1H-imidazol-2-yl)benzamide] results in increased expression of MAL2 mRNA (PMID 27188386)
- [NOG protein co-treated with trichostatin A co-treated with dorsomorphin co-treated with 4-(5-benzo(1,3)dioxol-5-yl-4-pyridin-2-yl-1H-imidazol-2-yl)benzamide] results in decreased expression of MALAT1 mRNA (PMID 27188386)
- [NOG protein co-treated with trichostatin A co-treated with dorsomorphin co-treated with 4-(5-benzo(1,3)dioxol-5-yl-4-pyridin-2-yl-1H-imidazol-2-yl)benzamide] results in decreased expression of MAMDC2 mRNA (PMID 27188386)
- [NOG protein co-treated with trichostatin A co-treated with dorsomorphin co-treated with 4-(5-benzo(1,3)dioxol-5-yl-4-pyridin-2-yl-1H-imidazol-2-yl)benzamide] results in increased expression of MAML2 mRNA (PMID 27188386)
- [NOG protein co-treated with trichostatin A co-treated with dorsomorphin co-treated with 4-(5-benzo(1,3)dioxol-5-yl-4-pyridin-2-yl-1H-imidazol-2-yl)benzamide] results in increased expression of MAN1A1 mRNA (PMID 27188386)
- [NOG protein co-treated with trichostatin A co-treated with dorsomorphin co-treated with 4-(5-benzo(1,3)dioxol-5-yl-4-pyridin-2-yl-1H-imidazol-2-yl)benzamide] results in decreased expression of MAN2A1 mRNA (PMID 27188386)
- MAP2K1 protein mutant form results in decreased activity of [perifosine co-treated with trichostatin A] (PMID 15781658)
- [NOG protein co-treated with trichostatin A co-treated with dorsomorphin co-treated with 4-(5-benzo(1,3)dioxol-5-yl-4-pyridin-2-yl-1H-imidazol-2-yl)benzamide] results in decreased expression of MAP2K6 mRNA (PMID 27188386)
- [NOG protein co-treated with trichostatin A co-treated with dorsomorphin co-treated with 4-(5-benzo(1,3)dioxol-5-yl-4-pyridin-2-yl-1H-imidazol-2-yl)benzamide] results in increased expression of MAP3K20 mRNA (PMID 27188386)
- [NOG protein co-treated with trichostatin A co-treated with dorsomorphin co-treated with 4-(5-benzo(1,3)dioxol-5-yl-4-pyridin-2-yl-1H-imidazol-2-yl)benzamide] results in increased expression of MAP3K4 mRNA (PMID 27188386)
- [NOG protein co-treated with trichostatin A co-treated with dorsomorphin co-treated with 4-(5-benzo(1,3)dioxol-5-yl-4-pyridin-2-yl-1H-imidazol-2-yl)benzamide] results in decreased expression of MAP3K9 mRNA (PMID 27188386)
- trichostatin A inhibits the reaction [Nickel affects the expression of MAP4K2 mRNA] (PMID 14575637)
- [NOG protein co-treated with trichostatin A co-treated with dorsomorphin co-treated with 4-(5-benzo(1,3)dioxol-5-yl-4-pyridin-2-yl-1H-imidazol-2-yl)benzamide] results in increased expression of MAP4K4 mRNA (PMID 27188386)
- [NOG protein co-treated with trichostatin A co-treated with dorsomorphin co-treated with 4-(5-benzo(1,3)dioxol-5-yl-4-pyridin-2-yl-1H-imidazol-2-yl)benzamide] results in decreased expression of MAP4K5 mRNA (PMID 27188386)
- [NOG protein co-treated with trichostatin A co-treated with dorsomorphin co-treated with 4-(5-benzo(1,3)dioxol-5-yl-4-pyridin-2-yl-1H-imidazol-2-yl)benzamide] results in decreased expression of MAP6 mRNA (PMID 27188386)
- [NOG protein co-treated with trichostatin A co-treated with dorsomorphin co-treated with 4-(5-benzo(1,3)dioxol-5-yl-4-pyridin-2-yl-1H-imidazol-2-yl)benzamide] results in decreased expression of MAP7 mRNA (PMID 27188386)
- [NOG protein co-treated with trichostatin A co-treated with dorsomorphin co-treated with 4-(5-benzo(1,3)dioxol-5-yl-4-pyridin-2-yl-1H-imidazol-2-yl)benzamide] results in decreased expression of MAP9 mRNA (PMID 27188386)
- [perifosine co-treated with trichostatin A] results in decreased activity of MAPK1 protein (PMID 15781658)
- [NOG protein co-treated with trichostatin A co-treated with dorsomorphin co-treated with 4-(5-benzo(1,3)dioxol-5-yl-4-pyridin-2-yl-1H-imidazol-2-yl)benzamide] results in decreased expression of MAPK10 mRNA (PMID 27188386)
- [NOG protein co-treated with trichostatin A co-treated with dorsomorphin co-treated with 4-(5-benzo(1,3)dioxol-5-yl-4-pyridin-2-yl-1H-imidazol-2-yl)benzamide] results in decreased expression of MAPK12 mRNA (PMID 27188386)
- trichostatin A inhibits the reaction [Lipopolysaccharides results in increased phosphorylation of MAPK14 protein] (PMID 21911040)
- [perifosine co-treated with trichostatin A] results in decreased activity of MAPK3 protein (PMID 15781658)
- [NOG protein co-treated with trichostatin A co-treated with dorsomorphin co-treated with 4-(5-benzo(1,3)dioxol-5-yl-4-pyridin-2-yl-1H-imidazol-2-yl)benzamide] results in decreased expression of MAPK8 mRNA (PMID 27188386)
- [perifosine co-treated with trichostatin A] results in increased activity of MAPK8 protein (PMID 15781658)
- trichostatin A inhibits the reaction [Lipopolysaccharides results in increased phosphorylation of MAPK8 protein] (PMID 21911040)
- trichostatin A inhibits the reaction [Lipopolysaccharides results in increased phosphorylation of MAPK9 protein] (PMID 21911040)
- trichostatin A inhibits the reaction [Nickel affects the expression of MARK1 mRNA] (PMID 14575637)
- [NOG protein co-treated with trichostatin A co-treated with dorsomorphin co-treated with 4-(5-benzo(1,3)dioxol-5-yl-4-pyridin-2-yl-1H-imidazol-2-yl)benzamide] results in decreased expression of MATR3 mRNA (PMID 27188386)
- [Decitabine co-treated with trichostatin A] results in decreased expression of MBD5 mRNA (PMID 17891453)
- [NOG protein co-treated with trichostatin A co-treated with dorsomorphin co-treated with 4-(5-benzo(1,3)dioxol-5-yl-4-pyridin-2-yl-1H-imidazol-2-yl)benzamide] results in decreased expression of MBD5 mRNA (PMID 27188386)
- [NOG protein co-treated with trichostatin A co-treated with dorsomorphin co-treated with 4-(5-benzo(1,3)dioxol-5-yl-4-pyridin-2-yl-1H-imidazol-2-yl)benzamide] results in decreased expression of MBIP mRNA (PMID 27188386)
- [NOG protein co-treated with trichostatin A co-treated with dorsomorphin co-treated with 4-(5-benzo(1,3)dioxol-5-yl-4-pyridin-2-yl-1H-imidazol-2-yl)benzamide] results in increased expression of MBNL1 mRNA (PMID 27188386)
- [NOG protein co-treated with trichostatin A co-treated with dorsomorphin co-treated with 4-(5-benzo(1,3)dioxol-5-yl-4-pyridin-2-yl-1H-imidazol-2-yl)benzamide] results in increased expression of MBNL2 mRNA (PMID 27188386)
- [NOG protein co-treated with trichostatin A co-treated with dorsomorphin co-treated with 4-(5-benzo(1,3)dioxol-5-yl-4-pyridin-2-yl-1H-imidazol-2-yl)benzamide] results in increased expression of MBNL3 mRNA (PMID 27188386)
- [NOG protein co-treated with trichostatin A co-treated with dorsomorphin co-treated with 4-(5-benzo(1,3)dioxol-5-yl-4-pyridin-2-yl-1H-imidazol-2-yl)benzamide] results in decreased expression of MBTD1 mRNA (PMID 27188386)
- [NOG protein co-treated with trichostatin A co-treated with dorsomorphin co-treated with 4-(5-benzo(1,3)dioxol-5-yl-4-pyridin-2-yl-1H-imidazol-2-yl)benzamide] results in increased expression of MCC mRNA (PMID 27188386)
- [NOG protein co-treated with trichostatin A co-treated with dorsomorphin co-treated with 4-(5-benzo(1,3)dioxol-5-yl-4-pyridin-2-yl-1H-imidazol-2-yl)benzamide] results in decreased expression of MCF2L mRNA (PMID 27188386)
- trichostatin A inhibits the reaction [Arsenic Trioxide results in decreased expression of MCL1 protein] (PMID 32305283)
- pyrazolanthrone inhibits the reaction [trichostatin A results in decreased expression of MCM2 protein] (PMID 23770000)
- [NOG protein co-treated with trichostatin A co-treated with dorsomorphin co-treated with 4-(5-benzo(1,3)dioxol-5-yl-4-pyridin-2-yl-1H-imidazol-2-yl)benzamide] results in decreased expression of MCM3AP-AS1 mRNA (PMID 27188386)
- trichostatin A inhibits the reaction [Nickel affects the expression of MCM7 mRNA] (PMID 14575637)
- [NOG protein co-treated with trichostatin A co-treated with dorsomorphin co-treated with 4-(5-benzo(1,3)dioxol-5-yl-4-pyridin-2-yl-1H-imidazol-2-yl)benzamide] results in increased expression of MCOLN3 mRNA (PMID 27188386)
- [NOG protein co-treated with trichostatin A co-treated with dorsomorphin co-treated with 4-(5-benzo(1,3)dioxol-5-yl-4-pyridin-2-yl-1H-imidazol-2-yl)benzamide] results in decreased expression of MCUB mRNA (PMID 27188386)
- [NOG protein co-treated with trichostatin A co-treated with dorsomorphin co-treated with 4-(5-benzo(1,3)dioxol-5-yl-4-pyridin-2-yl-1H-imidazol-2-yl)benzamide] results in increased expression of MDFIC mRNA (PMID 27188386)
- [NOG protein co-treated with trichostatin A co-treated with dorsomorphin co-treated with 4-(5-benzo(1,3)dioxol-5-yl-4-pyridin-2-yl-1H-imidazol-2-yl)benzamide] results in increased expression of MDH1 mRNA (PMID 27188386)
- [NOG protein co-treated with trichostatin A co-treated with dorsomorphin co-treated with 4-(5-benzo(1,3)dioxol-5-yl-4-pyridin-2-yl-1H-imidazol-2-yl)benzamide] results in decreased expression of ME3 mRNA (PMID 27188386)
- [NOG protein co-treated with trichostatin A co-treated with dorsomorphin co-treated with 4-(5-benzo(1,3)dioxol-5-yl-4-pyridin-2-yl-1H-imidazol-2-yl)benzamide] results in decreased expression of MECOM mRNA (PMID 27188386)
- [Decitabine co-treated with trichostatin A] results in decreased expression of MECP2 mRNA (PMID 17891453)
- [NOG protein co-treated with trichostatin A co-treated with dorsomorphin co-treated with 4-(5-benzo(1,3)dioxol-5-yl-4-pyridin-2-yl-1H-imidazol-2-yl)benzamide] results in increased expression of MED13L mRNA (PMID 27188386)
- [NOG protein co-treated with trichostatin A co-treated with dorsomorphin co-treated with 4-(5-benzo(1,3)dioxol-5-yl-4-pyridin-2-yl-1H-imidazol-2-yl)benzamide] results in decreased expression of MED30 mRNA (PMID 27188386)
- trichostatin A inhibits the reaction [Nickel affects the expression of MEF2A mRNA] (PMID 14575637)
- [NOG protein co-treated with trichostatin A co-treated with dorsomorphin co-treated with 4-(5-benzo(1,3)dioxol-5-yl-4-pyridin-2-yl-1H-imidazol-2-yl)benzamide] results in increased expression of MEF2C mRNA (PMID 27188386)
- [NOG protein co-treated with trichostatin A co-treated with dorsomorphin co-treated with 4-(5-benzo(1,3)dioxol-5-yl-4-pyridin-2-yl-1H-imidazol-2-yl)benzamide] results in decreased expression of MEG3 mRNA (PMID 27188386)
- [NOG protein co-treated with trichostatin A co-treated with dorsomorphin co-treated with 4-(5-benzo(1,3)dioxol-5-yl-4-pyridin-2-yl-1H-imidazol-2-yl)benzamide] results in decreased expression of MEIOC mRNA (PMID 27188386)
- [NOG protein co-treated with trichostatin A co-treated with dorsomorphin co-treated with 4-(5-benzo(1,3)dioxol-5-yl-4-pyridin-2-yl-1H-imidazol-2-yl)benzamide] results in decreased expression of MEIS1 mRNA (PMID 27188386)
- [NOG protein co-treated with trichostatin A co-treated with dorsomorphin co-treated with 4-(5-benzo(1,3)dioxol-5-yl-4-pyridin-2-yl-1H-imidazol-2-yl)benzamide] results in increased expression of MEIS2 mRNA (PMID 27188386)
- [NOG protein co-treated with trichostatin A co-treated with dorsomorphin co-treated with 4-(5-benzo(1,3)dioxol-5-yl-4-pyridin-2-yl-1H-imidazol-2-yl)benzamide] results in increased expression of MEOX1 mRNA (PMID 27188386)
- [NOG protein co-treated with trichostatin A co-treated with dorsomorphin co-treated with 4-(5-benzo(1,3)dioxol-5-yl-4-pyridin-2-yl-1H-imidazol-2-yl)benzamide] results in increased expression of METRNL mRNA (PMID 27188386)
- [NOG protein co-treated with trichostatin A co-treated with dorsomorphin co-treated with 4-(5-benzo(1,3)dioxol-5-yl-4-pyridin-2-yl-1H-imidazol-2-yl)benzamide] results in decreased expression of METTL21A mRNA (PMID 27188386)
- [NOG protein co-treated with trichostatin A co-treated with dorsomorphin co-treated with 4-(5-benzo(1,3)dioxol-5-yl-4-pyridin-2-yl-1H-imidazol-2-yl)benzamide] results in increased expression of METTL8 mRNA (PMID 27188386)
- [NOG protein co-treated with trichostatin A co-treated with dorsomorphin co-treated with 4-(5-benzo(1,3)dioxol-5-yl-4-pyridin-2-yl-1H-imidazol-2-yl)benzamide] results in decreased expression of MEX3B mRNA (PMID 27188386)
- [NOG protein co-treated with trichostatin A co-treated with dorsomorphin co-treated with 4-(5-benzo(1,3)dioxol-5-yl-4-pyridin-2-yl-1H-imidazol-2-yl)benzamide] results in decreased expression of MFAP3L mRNA (PMID 27188386)
- [NOG protein co-treated with trichostatin A co-treated with dorsomorphin co-treated with 4-(5-benzo(1,3)dioxol-5-yl-4-pyridin-2-yl-1H-imidazol-2-yl)benzamide] results in decreased expression of MFHAS1 mRNA (PMID 27188386)
- [NOG protein co-treated with trichostatin A co-treated with dorsomorphin co-treated with 4-(5-benzo(1,3)dioxol-5-yl-4-pyridin-2-yl-1H-imidazol-2-yl)benzamide] results in decreased expression of MFNG mRNA (PMID 27188386)
- [NOG protein co-treated with trichostatin A co-treated with dorsomorphin co-treated with 4-(5-benzo(1,3)dioxol-5-yl-4-pyridin-2-yl-1H-imidazol-2-yl)benzamide] results in increased expression of MFSD6 mRNA (PMID 27188386)
- [NOG protein co-treated with trichostatin A co-treated with dorsomorphin co-treated with 4-(5-benzo(1,3)dioxol-5-yl-4-pyridin-2-yl-1H-imidazol-2-yl)benzamide] results in decreased expression of MGAT4A mRNA (PMID 27188386)
- [Decitabine co-treated with trichostatin A] results in increased expression of MGMT mRNA (PMID 15657354)
- trichostatin A inhibits the reaction [Nickel affects the expression of MGP mRNA] (PMID 14575637)
- [NOG protein co-treated with trichostatin A co-treated with dorsomorphin co-treated with 4-(5-benzo(1,3)dioxol-5-yl-4-pyridin-2-yl-1H-imidazol-2-yl)benzamide] results in increased expression of MGST1 mRNA (PMID 27188386)
